ZNHIT3: innate immunity interactions
Curated in InnateDB. Organism: Homo sapiens.

- ZNHIT3 interacts with HECTD1 (physical association). anti tag coimmunoprecipitation, epithelial cell, embryonic kidney cell line, PMID 26186194